L-threonine biosynthesis in Bacillus cereus (strain AH820)

Class: Amino-acid biosynthesis

Sub-pathway: L-threonine from L-aspartate
Step 4 of 5: Homoserine kinase, gene thrB (BCAH820_2004), UniProt B7JKG2, EC 2.7.1.39
  L-homoserine + ATP = O-phospho-L-homoserine + ADP + H(+) [RHEA:13985]
  Location: Cytoplasm
  Evidence for the pathway: by sequence model
